CAB5 (SGD:S000002604)
Organism: Saccharomyces cerevisiae S288C
Type: Gene Ontology causal activity model

Annotated activities:
- CAB5 has dephospho-CoA kinase activity [PMID 10592175]
- CAB5 acts in coenzyme A biosynthetic process [PMID 19266201]
Other statements:
- CAB5 (located in cytosol) [PMID 26928762]
- CAB5 (located in endoplasmic reticulum) [PMID 14690591]
- CAB5 (located in lipid droplet) [PMID 24868093]
- CAB5 (located in mitochondrion) [PMID 16823961]
- CAB5 (located in nuclear envelope) [PMID 14690591]
- CAB5 (part of CoA-synthesizing protein complex) [PMID 23789928]